an 10-methylundecanoyl-[acp] (cpd48406) in ModelSEED biochemistry

formula C26H48N3O9PR2S, charge 0; SMILES *[NH2+][C@@H](COP(=O)([O-])OCC(C)(C)[C@@H](O)C(=O)NCCC(=O)NCCSC(=O)CCCCCCCCC(C)C)C(*)=O

Synonyms: an 10-methylundecanoyl-[acyl-carrier protein]

MetaCyc 10-Methylundecanoyl-ACPs

Consumed in:
- NADP + an 10-methylundecanoyl-[acp] <=> NADPH + H+ + a (2E)-10-methylundec-2-enoyl-[acp] (rxn57558)
- Malonyl-acyl-carrierprotein- + an 10-methylundecanoyl-[acp] <=> CO2 + ACP + a 12-methyl-3-oxotridecanoyl-[acp] (rxn57840)
- NAD + an 10-methylundecanoyl-[acp] <=> NADH + H+ + a (2E)-10-methylundec-2-enoyl-[acp] (rxn58175)